Data on one enzyme class from the literature (BRENDA)
Reaction: 3-fumarylpyruvate + H2O = fumarate + pyruvate

Substrates and products:
- fumarylpyruvate + H2O -> fumarate + pyruvate; Ralstonia sp., Ralstonia sp. UZ [Zhou 2001]

Molecular weight:
- 21000 Da (SDS-PAGE); Ralstonia sp. [Zhou 2001]

pH optimum:
- 7.4 (assay at); Ralstonia sp. [Zhou 2001]

Cloning:
- cloned and expressed in Escherichia coli; Ralstonia sp. [Zhou 2001]

Enzyme: EC 3.7.1.20: 3-fumarylpyruvate hydrolase.
Class: Hydrolases > Acting on carbon-carbon bonds > In ketonic substances
Synonyms: fumarylacetoacetate hydrolase, fumarylpyruvate hydrolase, naaD, NagK
BRENDA pathways: 3-phenylpropionate degradation
KEGG pathways: Microbial metabolism in diverse environments; Tyrosine metabolism
MetaCyc pathways: 5-nitroanthranilate degradation; gentisate degradation I
Protein:
- Bradyrhizobium sp. [Qu 2011]
- nagK (O86042); Ralstonia sp., Ralstonia sp. UZ [Zhou 2001]
Names used:
- fumarylacetoacetate hydrolase; Bradyrhizobium sp. [Qu 2011]
- fumarylpyruvate hydrolase; Ralstonia sp. [Zhou 2001]
- naaD; Bradyrhizobium sp. [Qu 2011]
- NagK; Ralstonia sp. [Zhou 2001]

References:
[Zhou 2001] Zhou, N.Y.; Fuenmayor, S.L.; Williams, P.A. nag genes of Ralstonia (formerly Pseudomonas) sp. strain U2 encoding enzymes for gentisate catabolism (2001), J. Bacteriol., 183, 700-708.
[Qu 2011] Qu, Y.; Spain, J.C. Molecular and biochemical characterization of the 5-nitroanthranilic acid degradation pathway in Bradyrhizobium sp. strain JS329 (2011), J. Bacteriol., 193, 3057-3063.